# TM9SF2
Organism: Homo sapiens
Identifier: Q99805
Protein name: Transmembrane 9 superfamily member 2

Regulation collected from pathway and interaction resources:
Binding partners, no direction known: SMAD4 [HPRD, SPIKE; PMID 15231748]

Intercellular roles and location: cell surface, intracellular, ion channel, transmembrane, transporter